Reaction catalysed:
- L-methionine(out) + ATP + H2O = L-methionine(in) + ADP + phosphate + H(+)
- D-methionine(out) + ATP + H2O = D-methionine(in) + ADP + phosphate + H(+)
Rhea reactions: D-methionine(out) + ATP + H2O = D-methionine(in) + ADP + phosphate + H(+) (RHEA:29767); L-methionine(out) + ATP + H2O = L-methionine(in) + ADP + phosphate + H(+) (RHEA:29779)

Swiss-Prot proteins (260 in 197 organisms):
- Acinetobacter baylyi (strain ATCC 33305 / BD413 / ADP1): metN1 (Q6FAN3), metN2 (Q6F9P2)
- Agrobacterium fabrum (strain C58 / ATCC 33970) (Agrobacterium tumefaciens (strain C58)): metN (Q8U7G2)
- Albidiferax ferrireducens (strain ATCC BAA-621 / DSM 15236 / T118) (Rhodoferax ferrireducens): metN (Q21XK2)
- Aliivibrio fischeri (strain ATCC 700601 / ES114) (Vibrio fischeri): metN (Q5E715)
- Bacillus anthracis: metN1 (Q81VM2), metN2 (Q81ZF5), metN3 (Q81XL3)
- Bacillus cereus (strain ATCC 10987 / NRS 248): metN1 (Q73F11), metN2 (Q73EL7), metN3 (Q72Y96)
- Bacillus cereus (strain ATCC 14579 / DSM 31 / CCUG 7414 / JCM 2152 / NBRC 15305 / NCIMB 9373 / NCTC 2599 / NRRL B-3711): metN1 (Q81IZ6), metN2 (Q81IN8), metN3 (Q815Y7)
- Bacillus cereus (strain ZK / E33L): metN1 (Q63H29), metN2 (Q63GR8), metN3 (Q631Y4)
- Bacillus licheniformis (strain ATCC 14580 / DSM 13 / JCM 2505 / CCUG 7422 / NBRC 12200 / NCIMB 9375 / NCTC 10341 / NRRL NRS-1264 / Gibson 46): metN1 (Q65M34), metN2 (Q65F80)
- Bacillus subtilis (strain 168): metN (O32169)
- Bacillus thuringiensis subsp. konkukian (strain 97-27): metN1 (Q6HP89), metN2 (Q6HBS0)
- Bartonella henselae (strain ATCC 49882 / DSM 28221 / CCUG 30454 / Houston 1) (Rochalimaea henselae): metN (Q6G2E2)
- Bifidobacterium longum (strain NCC 2705): metN (Q8G5P8)
- Bordetella avium (strain 197N): metN (Q2KVK2)
- Bordetella bronchiseptica (strain ATCC BAA-588 / NCTC 13252 / RB50) (Alcaligenes bronchisepticus): metN (Q7WFU9)
- Bordetella parapertussis (strain 12822 / ATCC BAA-587 / NCTC 13253): metN (Q7W4E1)
- Bordetella pertussis (strain Tohama I / ATCC BAA-589 / NCTC 13251): metN (Q7VV72)
- Bradyrhizobium diazoefficiens (strain JCM 10833 / BCRC 13528 / IAM 13628 / NBRC 14792 / USDA 110): metN (Q89LP2)
- Brucella abortus (strain 2308): metN (Q2YIV5)
- Brucella abortus biovar 1 (strain 9-941): metN (Q579H8)
- Brucella melitensis biotype 1 (strain ATCC 23456 / CCUG 17765 / NCTC 10094 / 16M): metN (Q8YD40)
- Brucella suis biovar 1 (strain 1330): metN (Q8FV85)
- Burkholderia ambifaria (strain ATCC BAA-244 / DSM 16087 / CCUG 44356 / LMG 19182 / AMMD) (Burkholderia cepacia (strain AMMD)): metN1 (Q0BH79), metN2 (Q0B6I6)
- Burkholderia cenocepacia (strain HI2424): metN1 (A0K5N5), metN2 (A0B344)
- Burkholderia lata (strain ATCC 17760 / DSM 23089 / LMG 22485 / NCIMB 9086 / R18194 / 383): metN1 (Q39IE7), metN2 (Q39AT4)
- Burkholderia mallei (strain ATCC 23344): metN1 (Q62M41), metN2 (Q62B84)
- Burkholderia orbicola (strain AU 1054): metN1 (Q1BY14), metN2 (Q1BR30)
- Burkholderia pseudomallei (strain 1710b): metN1 (Q3JPZ4), metN2 (Q3JHC9)
- Burkholderia pseudomallei (strain K96243): metN1 (Q63S19), metN2 (Q63NI4)
- Burkholderia thailandensis (strain ATCC 700388 / DSM 13276 / CCUG 48851 / CIP 106301 / E264): metN (Q2SY12)
- Campylobacter jejuni (strain RM1221): metN (Q5HV18)
- Campylobacter jejuni subsp. jejuni serotype O:2 (strain ATCC 700819 / NCTC 11168): metN (Q0PAB6)
- Carboxydothermus hydrogenoformans (strain ATCC BAA-161 / DSM 6008 / Z-2901): metN (Q3A9G5)
- Caulobacter vibrioides (strain ATCC 19089 / CIP 103742 / CB 15) (Caulobacter crescentus): metN (Q9A502)
- Cereibacter sphaeroides (strain ATCC 17023 / DSM 158 / JCM 6121 / CCUG 31486 / LMG 2827 / NBRC 12203 / NCIMB 8253 / ATH 2.4.1.) (Rhodobacter sphaeroides): metN (Q3J1N0)
- Chlamydia abortus (strain DSM 27085 / S26/3) (Chlamydophila abortus): metN (Q5L5Z1)
- Chlamydia caviae (strain ATCC VR-813 / DSM 19441 / 03DC25 / GPIC) (Chlamydophila caviae): metN (Q823C4)
- Chlamydia felis (strain Fe/C-56) (Chlamydophila felis): metN (Q254K9)
- Chlamydia pneumoniae (Chlamydophila pneumoniae): metN (Q9Z8Q8)
- Chromohalobacter israelensis (strain ATCC BAA-138 / DSM 3043 / CIP 106854 / NCIMB 13768 / 1H11) (Chromohalobacter salexigens): metN (Q1QVQ7)
- Clostridioides difficile (strain 630) (Peptoclostridium difficile): metN (Q18C09)
- Clostridium acetobutylicum (strain ATCC 824 / DSM 792 / JCM 1419 / IAM 19013 / LMG 5710 / NBRC 13948 / NRRL B-527 / VKM B-1787 / 2291 / W): metN (Q97KD5)
- Clostridium tetani (strain Massachusetts / E88): metN (Q895C4)
- Corynebacterium diphtheriae (strain ATCC 700971 / NCTC 13129 / Biotype gravis): metN (Q6NJ07)
- Corynebacterium efficiens (strain DSM 44549 / YS-314 / AJ 12310 / JCM 11189 / NBRC 100395): metN (Q8FRX8)
- Corynebacterium glutamicum (strain ATCC 13032 / DSM 20300 / JCM 1318 / BCRC 11384 / CCUG 27702 / LMG 3730 / NBRC 12168 / NCIMB 10025 / NRRL B-2784 / 534): metN (Q8NSN2)
- Corynebacterium jeikeium (strain K411): metN (Q4JTG9)
- Coxiella burnetii (strain RSA 493 / Nine Mile phase I): metN (Q83F44)
- Cupriavidus metallidurans (strain ATCC 43123 / DSM 2839 / NBRC 102507 / CH34) (Ralstonia metallidurans): metN (Q1LQF6)
- Cupriavidus necator (strain ATCC 17699 / DSM 428 / KCTC 22496 / NCIMB 10442 / H16 / Stanier 337) (Ralstonia eutropha): metN (Q0KDG3)
- Cupriavidus pinatubonensis (strain JMP 134 / LMG 1197) (Cupriavidus necator (strain JMP 134)): metN (Q46Y69)
- Cutibacterium acnes (strain DSM 16379 / KPA171202) (Propionibacterium acnes): metN (Q6A6X6)
- Desulfitobacterium hafniense (strain Y51): metN (Q24QI5)
- Enterococcus faecalis (strain ATCC 700802 / V583): metN1 (Q832Y6), metN2 (Q831K6)
- Erwinia pyrifoliae (strain DSM 12162 / Ep1/96): metN (Q8GEH7)
- Escherichia coli (strain K12): metN (P30750)
- Escherichia coli (strain UTI89 / UPEC): metN (Q1RFY9)
- Escherichia coli O157:H7: metN (P63356)
- Escherichia coli O6:H1 (strain CFT073 / ATCC 700928 / UPEC): metN (P63355)
- Escherichia coli O6:K15:H31 (strain 536 / UPEC): metN (Q0TLD2)
- Francisella tularensis subsp. holarctica (strain LVS): metN (Q2A3Z2)
- Francisella tularensis subsp. holarctica (strain OSU18): metN (Q0BMC9)
- Francisella tularensis subsp. tularensis (strain FSC 198): metN (Q14H97)
- Francisella tularensis subsp. tularensis (strain SCHU S4 / Schu 4): metN (Q5NFU5)
- Fusobacterium nucleatum subsp. nucleatum (strain ATCC 25586 / DSM 15643 / BCRC 10681 / CIP 101130 / JCM 8532 / KCTC 2640 / LMG 13131 / VPI 4355): metN (Q8RFN2)
- Geobacillus kaustophilus (strain HTA426): metN (Q5KVK2)
- Haemophilus ducreyi (strain 35000HP / ATCC 700724): metN (Q7VM95)
- Haemophilus influenzae (strain 86-028NP): metN (Q4QMH4)
- Haemophilus influenzae (strain ATCC 51907 / DSM 11121 / KW20 / Rd): metN (P44785)
- Halalkalibacterium halodurans (strain ATCC BAA-125 / DSM 18197 / FERM 7344 / JCM 9153 / C-125) (Bacillus halodurans): metN (Q9K789)
- Helicobacter acinonychis (strain Sheeba): metN (Q17VE0)
- Helicobacter hepaticus (strain ATCC 51449 / 3B1): metN (Q7VI92)
- Helicobacter pylori (strain ATCC 700392 / 26695) (Campylobacter pylori): metN (O26096)
- Helicobacter pylori (strain HPAG1): metN (Q1CR30)
- Helicobacter pylori (strain J99 / ATCC 700824) (Campylobacter pylori J99): metN (Q9ZJ34)
- Histophilus somni (strain 129Pt) (Haemophilus somnus): metN (Q0I5E9)
- Lacticaseibacillus paracasei (strain ATCC 334 / BCRC 17002 / CCUG 31169 / CIP 107868 / KCTC 3260 / NRRL B-441) (Lactobacillus paracasei): metN (Q03A07)
- Lactiplantibacillus plantarum (strain ATCC BAA-793 / NCIMB 8826 / WCFS1) (Lactobacillus plantarum): metN1 (Q88WA5), metN2 (Q88UV2)
- Lactobacillus acidophilus (strain ATCC 700396 / NCK56 / N2 / NCFM): metN (Q5FKL2)
- Lactobacillus delbrueckii subsp. bulgaricus (strain ATCC 11842 / DSM 20081 / BCRC 10696 / JCM 1002 / NBRC 13953 / NCIMB 11778 / NCTC 12712 / WDCM 00102 / Lb 14): metN (Q1GAN9)
- Lactobacillus delbrueckii subsp. bulgaricus (strain ATCC BAA-365 / Lb-18): metN (Q04B25)
- Lactobacillus gasseri (strain ATCC 33323 / DSM 20243 / BCRC 14619 / CIP 102991 / JCM 1131 / KCTC 3163 / NCIMB 11718 / NCTC 13722 / AM63): metN (Q043Y8)
- Lactobacillus johnsonii (strain CNCM I-12250 / La1 / NCC 533): metN (Q74IV9)
- Lactococcus lactis subsp. cremoris (strain MG1363): metN (P0CI33)
- Lactococcus lactis subsp. cremoris (strain NZ9000): metN (D8KFN1)
- Lactococcus lactis subsp. cremoris (strain SK11): metN (Q032A0)
- Lactococcus lactis subsp. lactis (strain IL1403) (Streptococcus lactis): metN (Q9CIN4)
- Latilactobacillus sakei subsp. sakei (strain 23K) (Lactobacillus sakei subsp. sakei): metN (Q38WL5)
- Legionella pneumophila (strain Lens): metN (Q5WVL8)
- Legionella pneumophila (strain Paris): metN (Q5X484)
- Legionella pneumophila subsp. pneumophila (strain Philadelphia 1 / ATCC 33152 / DSM 7513): metN (Q5ZUG5)
- Leifsonia xyli subsp. xyli (strain CTCB07): metN (Q6AE21)
- Leuconostoc mesenteroides subsp. mesenteroides (strain ATCC 8293 / DSM 20343 / BCRC 11652 / CCM 1803 / JCM 6124 / NCDO 523 / NBRC 100496 / NCIMB 8023 / NCTC 12954 / NRRL B-1118 / 37Y): metN (Q03Z27)
- Levilactobacillus brevis (strain ATCC 367 / BCRC 12310 / CIP 105137 / JCM 1170 / LMG 11437 / NCIMB 947 / NCTC 947) (Lactobacillus brevis): metN (Q03P57)
- Ligilactobacillus salivarius (strain UCC118) (Lactobacillus salivarius): metN (Q1WVG9)
- Listeria innocua serovar 6a (strain ATCC BAA-680 / CLIP 11262): metN1 (Q92EZ6), metN2 (Q928L8)
- Listeria monocytogenes serotype 4b (strain F2365): metN1 (Q724C0), metN2 (Q71X09)
- Listeria monocytogenes serovar 1/2a (strain ATCC BAA-679 / EGD-e): metN1 (Q8YA75), metN2 (Q8Y4L8)
- Mannheimia succiniciproducens (strain KCTC 0769BP / MBEL55E): metN (Q65VG9)
- Mesorhizobium japonicum (strain LMG 29417 / CECT 9101 / MAFF 303099) (Mesorhizobium loti (strain MAFF 303099)): metN (Q98DA2)
- Mycobacterium sp. (strain MCS): metN (Q1B677)
- Myxococcus xanthus (strain DK1622): metN (Q1DDP4)
- Nocardia farcinica (strain IFM 10152): metN (Q5YRD1)
- Oceanobacillus iheyensis (strain DSM 14371 / CIP 107618 / JCM 11309 / KCTC 3954 / HTE831): metN1 (Q8EPK1), metN2 (Q8ENU2), metN3 (Q8ELQ6), metN4 (Q8ELA5)
- Oenococcus oeni (strain ATCC BAA-331 / PSU-1): metN1 (Q04F14), metN2 (Q04DA7)
- Paraburkholderia xenovorans (strain LB400): metN1 (Q13VD7), metN2 (Q13LD8)
- Pasteurella multocida (strain Pm70): metN (Q9CK97)
- Pectobacterium atrosepticum (strain SCRI 1043 / ATCC BAA-672) (Erwinia carotovora subsp. atroseptica): metN1 (Q6D5H7), metN2 (Q6D3Q6), metN3 (Q6D1C4)
- Photobacterium profundum (strain SS9): metN (Q6LN52)
- Photorhabdus laumondii subsp. laumondii (strain DSM 15139 / CIP 105565 / TT01) (Photorhabdus luminescens subsp. laumondii): metN (Q7N8M2)
- Polaromonas sp. (strain JS666 / ATCC BAA-500): metN (Q12B04)
- Protochlamydia amoebophila (strain UWE25): metN (Q6ME20)
- Pseudomonas aeruginosa (strain ATCC 15692 / DSM 22644 / CIP 104116 / JCM 14847 / LMG 12228 / 1C / PRS 101 / PAO1): metN1 (Q9I1C8), metN2 (Q9HT70)
- Pseudomonas aeruginosa (strain UCBPP-PA14): metN1 (Q02ME3), metN2 (Q02DK6)
- Pseudomonas entomophila (strain DSM 28517 / CCUG 61470 / CECT 7985 / L48): metN1 (Q1IGN4), metN2 (Q1IGZ0)
- Pseudomonas fluorescens (strain ATCC BAA-477 / NRRL B-23932 / Pf-5): metN1 (Q4KKK8), metN2 (Q4KK46), metN3 (Q4KBU0)
- Pseudomonas fluorescens (strain Pf0-1): metN1 (Q3KK97), metN2 (Q3KJS6)
- Pseudomonas putida (strain ATCC 47054 / DSM 6125 / CFBP 8728 / NCIMB 11950 / KT2440): metN1 (Q88RL5), metN2 (Q88RB3)
- Pseudomonas savastanoi pv. phaseolicola (strain 1448A / Race 6) (Pseudomonas syringae pv. phaseolicola (strain 1448A / Race 6)): metN1 (Q48PU6), metN2 (Q48PN3)
- Pseudomonas syringae pv. syringae (strain B728a): metN1 (Q4ZZR8), metN2 (Q4ZZK0)
- Pseudomonas syringae pv. tomato (strain ATCC BAA-871 / DC3000): metN1 (Q87UV4), metN2 (Q87UN4)
- Ralstonia nicotianae (strain ATCC BAA-1114 / GMI1000) (Ralstonia solanacearum): metN (Q8Y0X3)
- Rhizobium etli (strain ATCC 51251 / DSM 11541 / JCM 21823 / NBRC 15573 / CFN 42): metN (Q2K284)
- Rhizobium johnstonii (strain DSM 114642 / LMG 32736 / 3841) (Rhizobium leguminosarum bv. viciae): metN (Q1M8E0)
- Rhizobium meliloti (strain 1021) (Ensifer meliloti) (Sinorhizobium meliloti): metN (Q92LX3)
- Rhodococcus jostii (strain RHA1): metN1 (Q0SFY5), metN2 (Q0SFW6)
- Rhodopseudomonas palustris (strain ATCC BAA-98 / CGA009): metN1 (Q6N9W0), metN2 (Q6N798)
- Rhodopseudomonas palustris (strain BisA53): metN (Q07LR5)
- Rhodopseudomonas palustris (strain BisB18): metN (Q21BU8)
- Rhodopseudomonas palustris (strain BisB5): metN (Q134N9)
- Rhodospirillum rubrum (strain ATCC 11170 / ATH 1.1.1 / DSM 467 / LMG 4362 / NCIMB 8255 / S1): metN (Q2RWA3)
- Salmonella choleraesuis (strain SC-B67): metN1 (Q57T09), metN2 (Q57S53)
- Salmonella enteritidis: metN (Q9S4Z0)
- Salmonella paratyphi A (strain ATCC 9150 / SARB42): metN1 (Q5PID0), metN2 (Q5PCG9)
- Salmonella typhi: metN1 (Q8Z990), metN2 (Q8Z8R5)
- Salmonella typhimurium (strain LT2 / SGSC1412 / ATCC 700720): metN1 (Q8ZRM9), metN2 (Q8ZR89)
- Shigella boydii serotype 4 (strain Sb227): metN (Q325U1)
- Shigella dysenteriae serotype 1 (strain Sd197): metN (Q32JQ8)
- Shigella flexneri: metN (Q83MC5)
- Shigella flexneri serotype 5b (strain 8401): metN (Q0T810)
- Shigella sonnei (strain Ss046): metN (Q3Z5F8)
- Shouchella clausii (strain KSM-K16) (Alkalihalobacillus clausii): metN1 (Q5WKL3), metN2 (Q5WJP0), metN3 (Q5WDP1)
- Sodalis glossinidius (strain morsitans): metN (Q2NRN5)
- Staphylococcus aureus (strain COL): metN1 (Q5HIL5), metN2 (Q5HHK4)
- Staphylococcus aureus (strain MRSA252): metN1 (Q6GJL2), metN2 (Q6GIH9)
- Staphylococcus aureus (strain MSSA476): metN1 (Q6GC27), metN2 (Q6GB18)
- Staphylococcus aureus (strain MW2): metN1 (Q8NY21), metN2 (Q8NXH5)
- Staphylococcus aureus (strain Mu50 / ATCC 700699): metN1 (Q99WE1), metN2 (Q99VG8)
- Staphylococcus aureus (strain N315): metN1 (Q7A7E3), metN2 (Q7A6M2)
- Staphylococcus aureus (strain NCTC 8325 / PS 47): metN1 (Q2G0V2), metN2 (Q2FZZ2)
- Staphylococcus aureus (strain USA300): metN1 (Q2FJI0), metN2 (Q2FII2)
- Staphylococcus aureus (strain bovine RF122 / ET3-1): metN1 (Q2YVT7), metN2 (Q2YWP2)
- Staphylococcus epidermidis (strain ATCC 12228 / FDA PCI 1200): metN1 (Q8CTB2), metN2 (Q8CQS7)
- Staphylococcus epidermidis (strain ATCC 35984 / DSM 28319 / BCRC 17069 / CCUG 31568 / BM 3577 / RP62A): metN1 (Q5HRU5), metN2 (Q5HQQ9)
- Staphylococcus haemolyticus (strain JCSC1435): metN (Q4L4R9)
- Staphylococcus saprophyticus subsp. saprophyticus (strain ATCC 15305 / DSM 20229 / NCIMB 8711 / NCTC 7292 / S-41): metN (Q49W48)
- Streptococcus agalactiae serotype III (strain NEM316): metN (Q8E3S0)
- Streptococcus agalactiae serotype Ia (strain ATCC 27591 / A909 / CDC SS700): metN (Q3JZP8)
- Streptococcus agalactiae serotype V (strain ATCC BAA-611 / 2603 V/R): metN (Q8DY54)
- Streptococcus mutans serotype c (strain ATCC 700610 / UA159): metN (Q93DA2)
- Streptococcus pneumoniae (strain ATCC BAA-255 / R6): metN (Q8DRF9)
- Streptococcus pneumoniae serotype 4 (strain ATCC BAA-334 / TIGR4): metN (Q97T09)
- Streptococcus pyogenes serotype M1: metN (Q9A1E3)
- Streptococcus pyogenes serotype M12 (strain MGAS2096): metN (Q1JDG6)
- Streptococcus pyogenes serotype M12 (strain MGAS9429): metN (Q1JNE0)
- Streptococcus pyogenes serotype M18 (strain MGAS8232): metN (Q8P2K6)
- Streptococcus pyogenes serotype M2 (strain MGAS10270): metN (Q1JII9)
- Streptococcus pyogenes serotype M28 (strain MGAS6180): metN (Q48V78)
- Streptococcus pyogenes serotype M3 (strain ATCC BAA-595 / MGAS315): metN (P0CZ30)
- Streptococcus pyogenes serotype M3 (strain SSI-1): metN (P0CZ31)
- Streptococcus pyogenes serotype M4 (strain MGAS10750): metN (Q1J8E4)
- Streptococcus pyogenes serotype M6 (strain ATCC BAA-946 / MGAS10394): metN (Q5XDS8)
- Streptococcus thermophilus (strain ATCC BAA-250 / LMG 18311): metN (Q5M5Z2)
- Streptococcus thermophilus (strain CNRZ 1066): metN (Q5M1F6)
- Streptomyces avermitilis (strain ATCC 31267 / DSM 46492 / JCM 5070 / NBRC 14893 / NCIMB 12804 / NRRL 8165 / MA-4680): metN (Q827Y0)
- Streptomyces coelicolor (strain ATCC BAA-471 / A3(2) / M145): metN (Q9L1C3)
- Streptomyces griseus: metN (Q53I83)
- Symbiobacterium thermophilum (strain DSM 24528 / JCM 14929 / IAM 14863 / T): metN (Q67SV5)
- Syntrophomonas wolfei subsp. wolfei (strain DSM 2245B / Goettingen): metN (Q0AU85)
- Thermobifida fusca (strain YX): metN (Q47RE8)
- Vibrio cholerae serotype O1 (strain ATCC 39315 / El Tor Inaba N16961): metN (Q9KTJ5)
- Vibrio parahaemolyticus serotype O3:K6 (strain RIMD 2210633): metN (Q87RS1)
- Vibrio vulnificus (strain CMCP6): metN (Q8DFC3)
- Vibrio vulnificus (strain YJ016): metN (Q7MN25)
- Wolinella succinogenes (strain ATCC 29543 / DSM 1740 / CCUG 13145 / JCM 31913 / LMG 7466 / NCTC 11488 / FDC 602W) (Vibrio succinogenes): metN (Q7M816)
- Xanthomonas campestris pv. campestris (strain 8004): metN (Q4UQD2)
- Xanthomonas campestris pv. campestris (strain ATCC 33913 / DSM 3586 / NCPPB 528 / LMG 568 / P 25): metN (Q8P4S7)
- Xanthomonas citri pv. citri (strain 306): metN (Q8PGE8)
- Xanthomonas euvesicatoria pv. vesicatoria (strain 85-10) (Xanthomonas campestris pv. vesicatoria): metN (Q3BNZ3)
- Xanthomonas oryzae pv. oryzae (strain KACC10331 / KXO85): metN (Q5H503)
- Xanthomonas oryzae pv. oryzae (strain MAFF 311018): metN (Q2P7S3)
- Xylella fastidiosa (strain 9a5c): metN (Q9PF03)
- Xylella fastidiosa (strain Temecula1 / ATCC 700964): metN (Q87AL9)
- Yersinia pestis: metN1 (Q8ZH38), metN2 (Q7CHF8)
- Yersinia pestis bv. Antiqua (strain Antiqua): metN1 (Q1CAK4), metN2 (Q1C970)
- Yersinia pestis bv. Antiqua (strain Nepal516): metN1 (Q1CG91), metN2 (Q1CFH7)
- Yersinia pseudotuberculosis serotype I (strain IP32953): metN1 (Q66CQ3), metN2 (Q667L9)

This is EC 7.4.2.11, ABC-type methionine transporter.
Other names: methionine ABC transporter; methionine transporting ATPase
Class: Translocases (EC 7.-.-.-) > Catalysing the translocation amino acids and peptides (EC 7.4.-.-) > Linked to the hydrolysis of a nucleoside triphosphate (EC 7.4.2.-)
Comments:
- ABC-type (ATP-binding cassette-type) transporter, characterized by the presence of two similar ATP-binding domains/proteins and two integral membrane domains/proteins.
- A bacterial enzyme that interacts with an extracytoplasmic substrate binding protein and functions to import methionine.
- The enzyme from Escherichia coli K-12 mediates the high affinity transport of both L- and D-methionine, as well as methionine-S-oxide and N-acetyl-DL-methionine.
